MNXR143811: RXN-11541.c

Reaction: a reduced two electron carrier + O2 + brassinolide = 26-hydroxybrassinolide + Acceptor + H2O
Not balanced or not checked.

The same reaction in each source database:
- MetaCyc RXN-11541: brassinolide + dioxygen + a reduced two electron carrier => 26-hydroxybrassinolide + H2O + an oxidized electron carrier
- ModelSEED rxn21922 (RXN-11541.c): O2 + Brassinolide + Donor-H2 = H2O + 26-Hydroxybrassinolide + Acceptor
